A biosynthetic gene cluster
Organism: Streptomyces sp. FXJ1.264 (NCBI taxon 634337)
Biosynthetic class: ribosomal, RiPP
Locus: KT336319.1, positions 1-13427. Evidence linking the locus to the compound: Gene expression correlated with compound production
Annotation: completeness unknown, quality questionable.

Genes, in cluster order
- AMQ23501.1 (159 aa, - strand): conserved hypothetical protein
- AMQ23502.1 (1448 aa, + strand): haloacid dehalogenase. predicted role: other
- AMQ23503.1 (389 aa, - strand): FAD-binding monooxygenase protein. predicted role: biosynthetic, additional
- AMQ23504.1 (72 aa, + strand): AzmA
- AMQ23505.1 (697 aa, + strand): SagB-type dehydrogenase. predicted role: biosynthetic; domains YcaO, TIGR03604
- AMQ23506.1 (400 aa, + strand): YcaO-domain containing protein. predicted role: biosynthetic; domains PF00881
- AMQ23507.1 (290 aa, + strand): isoleucine-carboxyl methyl transferase
- AMQ23508.1 (339 aa, - strand): LysR family transcriptional regulator. predicted role: regulatory
- AMQ23509.1 (345 aa, + strand): histidinol-phosphate aminotransferase. predicted role: biosynthetic, additional; domain order Aminotran_1_2

References: PMID 28791101, doi:10.1039/c5sc03021h

This cluster makes azolemycin B, azolemycin A, azolemycin D, azolemycin C (MIBiG BGC0002584).

Compounds
- azolemycin B: SMILES CC[C@H](C)[C@@H](C(=O)OC)NC(=O)C1=C(OC(=N1)C2=CSC(=N2)C3=C(OC(=N3)C4=COC(=N4)[C@H](C(C)C)NC(=O)/C(=N/O)/C(C)C)C)C; database ids npatlas:NPA002151
- azolemycin A: SMILES CC[C@H](C)[C@@H](C(=O)OC)NC(=O)C1=C(OC(=N1)C2=CSC(=N2)C3=C(OC(=N3)C4=COC(=N4)[C@H](C(C)C)NC(=O)/C(=N\O)/C(C)C)C)C; database ids npatlas:NPA007457
- azolemycin D: SMILES CC[C@H](C)[C@@H](C(=O)OC)NC(=O)C1=C(OC(=N1)C2=CSC(=N2)C3=C(OC(=N3)C4=COC(=N4)[C@H](C(C)C)NC(=O)/C(=N/OC)/C(C)C)C)C; database ids npatlas:NPA012770, pubchem:132565390
- azolemycin C: SMILES CC[C@H](C)[C@@H](C(=O)OC)NC(=O)C1=C(OC(=N1)C2=CSC(=N2)C3=C(OC(=N3)C4=COC(=N4)[C@H](C(C)C)NC(=O)/C(=N\OC)/C(C)C)C)C; database ids npatlas:NPA014192